Reaction: C00281 + phosphate = D-sedoheptulose 1,7-bisphosphate + H2O
Not balanced or not checked.

The same reaction in each source database:
- ModelSEED: H2O + Sedoheptulose 1,7-bisphosphate = Phosphate + C00281

Names: Fructose-1,6-bisphosphatase, cytosolic; Fructose-1,6-bisphosphatase; R01845_c; Fructose-1,6-bisphosphatase, chloroplastic; R01845_p; fructose-bisphosphatase
EC numbers: 3.1.3.11 (fructose-bisphosphatase)
Source identifiers: ModelSEED rxn31659, ModelSEED rxn31660
MetaNetX MNXR179974
